Organism: Burkholderia lata (strain ATCC 17760 / DSM 23089 / LMG 22485 / NCIMB 9086 / R18194 / 383)

Sub-pathway: L-leucine from 3-methyl-2-oxobutanoate
Step 1 of 4: 2-isopropylmalate synthase, gene leuA (Bcep18194_A5587), UniProt Q39ED5, EC 2.3.3.13
  3-methyl-2-oxobutanoate + acetyl-CoA + H2O = (2S)-2-isopropylmalate + CoA + H(+) [RHEA:21524]
  Cofactors: Mn(2+)
  Location: Cytoplasm
  Evidence for the pathway: by sequence model
Step 2 of 4: 3-isopropylmalate dehydratase large subunit, gene leuC (Bcep18194_B2133), UniProt Q393X2, EC 4.2.1.33
  (2R,3S)-3-isopropylmalate = (2S)-2-isopropylmalate [RHEA:32287]
  Cofactors: [4Fe-4S] cluster
  Function: Catalyzes the isomerization between 2-isopropylmalate and 3-isopropylmalate, via the formation of 2-isopropylmaleate.
  Evidence for the pathway: by sequence model
Step 3 of 4: 3-isopropylmalate dehydrogenase, gene leuB (Bcep18194_B2131), UniProt Q393X4, EC 1.1.1.85
  (2R,3S)-3-isopropylmalate + NAD(+) = 4-methyl-2-oxopentanoate + CO2 + NADH [RHEA:32271]
  Cofactors: Mg(2+), Mn(2+)
  Location: Cytoplasm
  Evidence for the pathway: by sequence model

Pathway: L-leucine biosynthesis (amino-acid biosynthesis) in Burkholderia lata (strain ATCC 17760 / DSM 23089 / LMG 22485 / NCIMB 9086 / R18194 / 383).
